RBL1: innate immunity interactions
Curated in InnateDB. Organism: Homo sapiens.

BECN1 interacts with RBL1 (physical association; BECN1 dna). chromatin immunoprecipitation assay, epithelial cell, cervical cancer cell line, PMID 11564866
BEGAIN interacts with RBL1 (physical association). pull down, epithelial cell, embryonic kidney cell line, PMID 16189514; affinity chromatography technology, PMID 16189514
Complex of 8 interactors (physical association). anti tag coimmunoprecipitation, epithelial cell, embryonic kidney cell line, PMID 21903422
PA2G4 interacts with RBL1 (physical association; PA2G4 dna). chromatin immunoprecipitation assay, keratinocyte, PMID 21085677
PHB physically interacts with RBL1 (physical interaction). coimmunoprecipitation, monocyte, histiocytic lymphoma cell, PMID 10523633; pull down, PMID 10376528
PHF8 interacts with RBL1 (physical association). chromatin immunoprecipitation assay, epithelial cell, cervical cancer cell line, PMID 20622854
RBL1 interacts with HCFC1 (physical association). chromatin immunoprecipitation assay, epithelial cell, cervical cancer cell line, PMID 20622854
RBL1 interacts with L3MBTL1 (physical association). chromatin immunoprecipitation assay, epithelial cell, cervical cancer cell line, PMID 20622854
RBL1 interacts with SNX19 (physical association; SNX19 dna). chromatin immunoprecipitation assay, epithelial cell, cervical cancer cell line, PMID 11564866
SETD1A interacts with RBL1 (physical association). chromatin immunoprecipitation assay, epithelial cell, cervical cancer cell line, PMID 20622854
SUZ12 interacts with RBL1 (physical association; SUZ12 dna). chromatin immunoprecipitation assay, epithelial cell, cervical cancer cell line, PMID 11564866